# NGFR
Organism: Homo sapiens
Protein name: Tumor necrosis factor receptor superfamily member 16

Receptors in cell-cell communication lists:
1. LRRTM3 (Leucine-rich repeat transmembrane neuronal protein 3): listed by Cellinker (via LIANA)
2. NGF (Beta-nerve growth factor): listed by HPMR (via LIANA); most lists have ligand and receptor the other way round
3. NTRK1 (High affinity nerve growth factor receptor): listed by OmniPath ligrecextra; stimulation; PMID 25708205, 7510697, 11150291, 1280261, 8356095, 10985348, 1850549, 8155326, 10207144, 7616616, 1850821, 7972023, 7836442, 11425862, 10235685, 11238898, 8382740, 9099755, 1849459, 9927421, 10490030
4. NTRK2 (BDNF/NT-3 growth factors receptor): listed by OmniPath ligrecextra; stimulation; PMID 9927421, 10207144, 1375038
5. NTRK3 (NT-3 growth factor receptor): listed by OmniPath ligrecextra; stimulation; PMID 9927421